5 reactions in ModelSEED biochemistry, ordered through shared intermediates.

1. rxn00420 | O-phospho-L-serine phosphohydrolase | H2O + phosphoserine => Phosphate + L-Serine | EC 3.1.3.3; dG'0 -2.5 +/- 0.5 kcal/mol (openTECR)
2. rxn48466 | unnamed reaction | L-Serine + THF-GLU-N <=> H2O + Glycine | EC 2.1.2.1
3. rxn00692 | 5,10-Methylenetetrahydrofolate:glycine hydroxymethyltransferase | H2O + Glycine + 5-10-Methylenetetrahydrofolate <=> L-Serine + Tetrahydrofolate | EC 2.1.2.1; dG'0 1.5 +/- 0.2 kcal/mol (openTECR)
4. rxn01101 | 3-Phospho-D-glycerate:NAD+ 2-oxidoreductase | NAD + 3-Phosphoglycerate <=> NADH + H+ + 3-Phosphonooxypyruvate | EC 1.1.1.95; dG'0 7.7 +/- 1.3 kcal/mol (openTECR)
5. rxn02914 | 3-Phosphoserine:2-oxoglutarate aminotransferase | 2-Oxoglutarate + phosphoserine <=> L-Glutamate + 3-Phosphonooxypyruvate | EC 2.6.1.52; dG'0 2.8 +/- 0.5 kcal/mol (openTECR)

These steps belong to the MetaCyc pathway superpathway of L-serine and glycine biosynthesis I.
Classes: Proteinogenic Amino Acid Biosynthesis; Amino Acid Biosynthesis; Degradation/Utilization/Assimilation
Contains: glycine biosynthesis I; L-serine biosynthesis I